# DCPS
Organism: Homo sapiens
Identifier: Q96C86
Protein name: m7GpppX diphosphatase

Regulation collected from pathway and interaction resources:
- AR (Androgen receptor) regulates transcription of DCPS [HTRIdb; PMID 20610535]
- Binding partners, no direction known: DCPS [HINT, HPRD, HuRI; PMID 15068804, 15769464, 18839960, 29676910]

Intercellular roles and location: intracellular